MNXR118120: reaction in the MetaNetX namespace

Reaction: beta-amyrin (MNXM1077) + a reduced flavin (MNXM728238) + O2 (MNXM735438) = 30-hydroxy-beta-amyrin (MNXM14644) + an oxidized flavin (MNXM729100) + H2O (WATER)
Not balanced or not checked.
Compounds:
- beta-amyrin (MNXM1077; chebi:10352), C30H50O, charge 0, SMILES CC1(C)CC[C@]2(C)CC[C@]3(C)C(=CC[C@@H]4[C@@]5(C)CC[C@H](O)C(C)(C)[C@@H]5CC[C@]43C)[C@@H]2C1
- a reduced flavin (MNXM728238; chebi:62787), C12H11N4O2*, charge 0, SMILES [*]N1C2=CC(C)=C(C)C=C2NC2=C1NC(=O)NC2=O
- O2 (MNXM735438; chebi:15379), O2, charge 0, SMILES O=O
- 30-hydroxy-beta-amyrin (MNXM14644; metacycM:CPD-13668), C30H50O2, charge 0, SMILES CC1(C)C2CC[C@]3(C)C(CC=C4C5C[C@@](C)(CO)CC[C@]5(C)CC[C@]43C)[C@@]2(C)CC[C@@H]1O
- an oxidized flavin (MNXM729100; chebi:60531), C12H8N4O2*, charge -1, SMILES [*]N1C2=CC(C)=C(C)C=C2N=C2C(=O)[N-]C(=O)N=C21
- H2O (WATER; mnx:WATER), H2O, charge 0, SMILES [H]O[H]

The same reaction in each source database:
- MetaCyc RXN-13489: beta-amyrin + a reduced [NADPH-hemoprotein reductase] + dioxygen => 30-hydroxy-beta-amyrin + an oxidized [NADPH-hemoprotein reductase] + H2O
